Text mining of the figure suggests these Homo sapiens genes: WNT7B, WNT10A, FZD10, GLI1, CTNNB1

Caption: In the process of pulmonary fibrosis, TGF-β1 could activate Hedgehog pathway via inducing Gli1 translocate to nucleus, which promotes the transcription and translation of Wnt7b and Wnt10a through binding with their promoter areas. Furthermore, Wnt7b and Wnt10a can directly bind with Fzd10 receptor and induce the activation of Wnt/β-catenin signaling, leading to myofibroblast differentiation and pulmonary fibrosis. Oppositely, inhibition of Gli1 or knockdown Fzd10 can suppress myofibroblast differentiation and pulmonary fibrosis
Paper: The hedgehog and Wnt/β-catenin system machinery mediate myofibroblast differentiation of LR-MSCs in pulmonary fibrogenesis. Xiang Chen, et al. Cell Death Dis. 2018 Jun;9(6):639. PMC5974360, F10
Pathway figure: Wnt/Beta-catenin and hedgehog signaling in myofibroblast differentiation
